T cell receptor signaling (PLC gamma, PKC, Ras and ERK cascade) ( CD4 T cell receptor signaling (ERK cascade) )
Source: INOH, through Pathway Commons. Organism: Homo sapiens.
Genes (28): CD247, CD3D, CD3E, CD3G, CD4, GRB2, HLA-DPA1, HLA-DPB1, HLA-DQA1, HLA-DQA2, HLA-DQB1, HLA-DQB2, HLA-DRA, HLA-DRB1, HLA-DRB3, HLA-DRB4, LAT, PLCG1, PLCG2, TRAC, TRAV19, TRAV29DV5, TRAV8-4, TRBC1, TRBV12-3, TRBV7-9, VAV1, ZAP70
The pairs below are inferred automatically from reactions and complexes. Any citations are for those, not for the pair itself. Where INOH names a whole class, such as kinases, every member is listed, tested or not.

Binary relations derived from the pathway's reactions:
ZAP70 controls phosphorylation of LAT [PMID 9489702, 10395678, 10562325, 10640739, 10811803, 11094261 and 27 more]; VAV1 [PMID 8627172, 9047237, 9438848, 9822663, 10395678, 11094261 and 3 more].
Found in complexes with one another: CD247, CD3D, CD3E, CD3G, CD4, HLA-DPA1, TRAC, TRAV19, TRAV29DV5, TRAV8-4, TRBC1, TRBV12-3, TRBV7-9 [PMID 12040176, 14681455, 15343367, 16418397, 23348415, 28920588 and 3 more].
Found in complexes with one another: CD247, CD3D, CD3E, CD3G, CD4, HLA-DPB1, TRAC, TRAV19, TRAV29DV5, TRAV8-4, TRBC1, TRBV12-3, TRBV7-9.
Found in complexes with one another: CD247, CD3D, CD3E, CD3G, CD4, HLA-DQA1, TRAC, TRAV19, TRAV29DV5, TRAV8-4, TRBC1, TRBV12-3, TRBV7-9.
Found in complexes with one another: CD247, CD3D, CD3E, CD3G, CD4, HLA-DQA2, TRAC, TRAV19, TRAV29DV5, TRAV8-4, TRBC1, TRBV12-3, TRBV7-9.
Found in complexes with one another: CD247, CD3D, CD3E, CD3G, CD4, HLA-DQB1, TRAC, TRAV19, TRAV29DV5, TRAV8-4, TRBC1, TRBV12-3, TRBV7-9.
Found in complexes with one another: CD247, CD3D, CD3E, CD3G, CD4, HLA-DQB2, TRAC, TRAV19, TRAV29DV5, TRAV8-4, TRBC1, TRBV12-3, TRBV7-9.
Found in complexes with one another: CD247, CD3D, CD3E, CD3G, CD4, HLA-DRA, TRAC, TRAV19, TRAV29DV5, TRAV8-4, TRBC1, TRBV12-3, TRBV7-9.
Found in complexes with one another: CD247, CD3D, CD3E, CD3G, CD4, HLA-DRB1, TRAC, TRAV19, TRAV29DV5, TRAV8-4, TRBC1, TRBV12-3, TRBV7-9.
Found in complexes with one another: CD247, CD3D, CD3E, CD3G, CD4, HLA-DRB3, TRAC, TRAV19, TRAV29DV5, TRAV8-4, TRBC1, TRBV12-3, TRBV7-9.
Found in complexes with one another: CD247, CD3D, CD3E, CD3G, CD4, HLA-DRB4, TRAC, TRAV19, TRAV29DV5, TRAV8-4, TRBC1, TRBV12-3, TRBV7-9.
Found in complexes with one another: CD247, CD3D, CD3E, CD3G, ZAP70 [PMID 12040176, 15343367].
Found in complexes with one another: GRB2, LAT [PMID 9489702, 15220003, 16938345].
Found in complexes with one another: LAT, PLCG1 [PMID 9489702, 12040176, 15343367, 15696170, 16938345].
Found in complexes with one another: LAT, PLCG2 [PMID 10469124, 12040176, 15343367].